Text mining of the figure suggests these Homo sapiens genes: PDGFRB, IL9, IL33, CCL11, COL18A1, IL6, FLT1, CCL2, CRP, IL1B, TNF, CXCL1, CCL4, IL16, S100A12, CHI3L1, SAA1, CRH, NPY, NPTX2, NPTXR, MME, CNTN2, APP, SOD1, BACE1, ACHE, PSEN1, MAPT, NEFH, SQSTM1

Caption: Protein-protein interaction network of differentially expressed proteins in pediatric sepsis reveals distinct functional clusters. STRING analysis of significantly dysregulated proteins identified through proteomic profiling shows a highly interconnected network with functional clustering. Nodes represent individual proteins, with node colors indicating different functional groups. Edges represent protein-protein interactions with different line types and colors indicating the source of interaction evidence as shown in the legend. The network reveals several distinct functional clusters including a large inflammatory response cluster centered around cytokines and chemokines (IL-9, IL-10, IL-6, TNF, CXCL8, CCL14, etc.) that is associated with "Leukocyte chemotaxis" and "Interleukin-10 Signaling" pathways. A smaller brain-associated cluster includes proteins involved in "Neuropeptide hormone activity" (CRH, NPY), "Pentraxin family (Neuronal)" proteins (NPTX2, NPTXR), and "Astrocyte activation/Alzheimer's disease" pathways (APP, BACE1, MAPT, PSEN1, SOD1, S100B, MME, ACHE [Acetylcholinesterase], NEFH, SQSTM1 [Sequestosome 1], CNTN2 [Contactin 2]). TNF and IL-1β appear to bridge inflammatory and neurological clusters, suggesting potential crosstalk between peripheral inflammation and brain-associated pathways in pediatric sepsis
Paper: Differential protein expression and enriched pathways in pediatric sepsis: identification of novel brain-associated biomarkers revealed through proteomic profiling. Vincenzo Stranges, et al. Mol Med. 2026;32(NA). PMC12875032, F8
Pathway figure: Protein-protein interaction network of differentially expressed proteins in pediatric sepsis reveals distinct functional clusters
